Relations of Homo sapiens TRPM6 in HumanCyc, through Pathway Commons
These relations were computed from reaction records, so a cited paper may support only one of the underlying steps.

TRPM6 catalyses a step that follows the step catalysed by OGA [PMID 11788610].